Relations of Homo sapiens DGKI in Recon X, through Pathway Commons
These relations were computed from reaction records, so a cited paper may support only one of the underlying steps.

DGKI catalyses a step that follows the step catalysed by AGPAT1; AGPAT2; AGPAT4; AGPAT5; GPAT4; LPL [PMID 1969408]; MOGAT1; MOGAT2; PLCB3 [PMID 1333955, 1374290, 1376928, 1599430, 1644792, 1705565 and 40 more]; PLCB4 [PMID 1333955, 1644792, 2167438, 2175712, 2550068, 2841328 and 32 more]; PLCD1 [PMID 1333955, 1644792, 2167438, 2175712, 2550068, 2841328 and 33 more]; PLCD3 [PMID 1333955, 1644792, 2167438, 2175712, 2550068, 2841328 and 32 more]; PLCD4 [PMID 1644792, 2167438, 7607669, 7612006, 7633416, 7789993 and 16 more]; PLCE1 [PMID 1333955, 1644792, 2167438, 2175712, 2550068, 2841328 and 32 more]; PLCG1 [PMID 1333955, 1644792, 2167438, 2175712, 2550068, 2841328 and 32 more]; PLCG2 [PMID 1333955, 1374290, 1376928, 1599430, 1644792, 1705565 and 41 more]; PLCH1 [PMID 1333955, 1644792, 2167438, 2175712, 2550068, 2841328 and 32 more]; PLCH2 [PMID 1333955, 1644792, 2167438, 2175712, 2550068, 2841328 and 32 more]; PLCL1 [PMID 1644792, 2167438, 7607669, 7612006, 7633416, 7789993 and 16 more]; PLCXD2 [PMID 1644792, 2167438, 7607669, 7612006, 7633416, 7789993 and 16 more]; PLCZ1 [PMID 1333955, 1644792, 2167438, 2175712, 2550068, 2841328 and 32 more]; PLD2 [PMID 3135804, 9395408, 9582313, 11182251]; SGMS1 [PMID 14685263, 17449912].
DGKI catalyses a step that precedes the step catalysed by CDS1 [PMID 9115637]; CEPT1; CHPT1; DGAT1 [PMID 11481335]; DGAT2 [PMID 11481335]; LPL [PMID 1969408]; PLD2 [PMID 3135804, 11182251]; SELENOI.
DGKI controls consumption of diglyceride; phosphatidate(2-).
DGKI controls production of diglyceride; phosphatidate(2-).